MNXR140344: 2-halobenzoate 1,2-dioxygenase

Reaction: a 2-halobenzoate + NADH + O2 = CO2 + a halide anion + catechol + NAD(+)
Not balanced or not checked.
EC numbers: 1.14.12.13 (2-halobenzoate 1,2-dioxygenase)

The same reaction in each source database:
- MetaCyc RXN-13706: 2-halobenzoate + dioxygen + NADH + H+ => catechol + a halide anion + CO2 + NAD+
- Rhea 53736: a 2-halobenzoate + NADH + O2 + H(+) = a halide anion + catechol + CO2 + NAD(+)
